Receptor: TGFRB1
Organism: Mus musculus

Ligands in cell-cell communication lists:
Gdf10 (Growth/differentiation factor 10): listed by Yuzwa 2016